Pathway figure: Ovarian SKOV-3/CDDP cells develop resistance to cisplatin through various mechanisms, including oxidative stress, enhanced antioxidant thioredoxin (Trx/TrxR) system, and abnormal signaling pathways
Paper: Potentiation of Cisplatin Cytotoxicity in Resistant Ovarian Cancer SKOV3/Cisplatin Cells by Quercetin Pre-Treatment. Aseel Ali Hasan, et al. Int J Mol Sci. 2023 Jul;24(13). PMC10341453, F7
Automatic matches of the figure's words to Homo sapiens gene names (unchecked): CHPT1, DHDDS, ANGPT1, ANGPT2, ANGPT4, AREG, BDNF, CSF1, EFNA1, EFNA2, EFNA3, EFNA4, EFNA5, EGF, EREG, FGF1, FGF10, FGF16, FGF17, FGF18, FGF19, FGF2, FGF20, FGF21, FGF22, FGF23, FGF3, FGF4, FGF5, FGF6, FGF7, FGF8, FGF9, FLT3LG, HGF, IGF1, IGF2, INS, KITLG, NGF, NTF3, NTF4, PDGFA, PDGFB, PDGFC, PDGFD, PGF, TGFA, VEGFA, VEGFB, VEGFC, VEGFD, MTOR, TXNRD1, KMT2A, TXN, STAT3, VAC14

Caption: Ovarian SKOV-3/CDDP cells develop resistance to cisplatin through various mechanisms, including oxidative stress, enhanced antioxidant thioredoxin (Trx/TrxR) system, and abnormal signaling pathways. QU pre-treatment has been shown to influence various targets, including Trx/TrxR anti-oxidant system and signaling pathways involved in tumor development and progression. This antioxidant system is composed of thioredoxin reductases (TrxR), thioredoxins (Trx-1), and nicotinamide adenine dinucleotide phosphate (NADPH). Reduced Trx is maintained by TrxR, which accept reducing equivalents from NADPH to the oxidized forms of Trx, that in turn catalyze the reduction of disulfides (s-s) within oxidized cellular proteins, such as (STAT3). Inhibition of TrxR by QU pre-treatment results in the accumulation of oxidized STAT3, which prevents STAT3-dependent transcription. QU pre-treatment also targets mTOR. Inhibition of mTOR is associated with inhibition of phosphorylation of STAT-3 at both Ser727 and Tyr705 that collectively inhibit SKOV-3/CDDP cell survival and proliferation
